Organism: Shewanellaceae
Source: RegPrecise 3
Regulator type: RNA regulatory element
Genomes: Shewanella sp MR-4 (1 genes); Shewanella sp MR-7 (1 genes); Shewanella sp ANA-3 (1 genes); Shewanella oneidensis MR-1 (1 genes); Shewanella putrefaciens CN-32 (1 genes); Shewanella baltica OS155 (1 genes); Shewanella sp W3-18-1 (1 genes)

Regulated gene orthologs, most conserved first:
- ykkC (Quaternary ammonium compound-resistance protein sugE): 7 of 7 genomes (Shewmr4_1608, Shewmr7_1683, Shewana3_1676, SO_1901, Sputcn32_1722, Sbal_2825, Sputw3181_2303)

Regulog: mini-ykkC - Shewanellaceae
Biological process: Multidrug resistance
Regulator family: RF01068
